A KEGG ortholog group

The ortholog described above: stage II sporulation protein SB
KEGG ortholog K06389
Symbol: spoIISB

Genes in model organisms
* Bacillus subtilis subsp. subtilis 168: spoIISB
